ADGRG1
Organism: Homo sapiens
Protein name: Adhesion G protein-coupled receptor G1

Receptors in cell-cell communication lists:
TGM2 (Protein-glutamine gamma-glutamyltransferase 2): listed by ConnectomeDB2025; most lists have ligand and receptor the other way round; inferred from the human pair; PMID 16757564